EXOSC7 (exosome component 7)
Signalling relations curated in SPIKE. Organism: Homo sapiens.

- Upstream: MYC activates (+) EXOSC7 by transcription regulation. MYC putative target genes [Zeller 2006, PMID 17093053]
- Interacts with: IP6K1 (IP) [PMID 16189514]; UBE2Q1 (Y2H) [PMID 19549727]; EXOSC1 (IP) [PMID 12419256, 16189514]; EXOSC10 (Y2H) [PMID 15231747, 17145710]; MTMR3 (Y2H) [PMID 12419256, 17145710]; EXOSC4 (IP) [PMID 12419256, 16189514]; DXO (IP) [PMID 15231747, 16189514]; EXOSC2 (Y2H) [PMID 12419256, 17145710]